Isopentenyl diphosphate biosynthesis via DXP pathway in Rhodopseudomonas palustris (strain ATCC BAA-98 / CGA009)

Class: Isoprenoid biosynthesis

Sub-pathway: isopentenyl diphosphate from 1-deoxy-D-xylulose 5-phosphate
Step 1 of 6: 1-deoxy-D-xylulose 5-phosphate reductoisomerase, gene dxr (RPA2916), UniProt Q6N5Q6, EC 1.1.1.267
  1-deoxy-D-xylulose 5-phosphate + NADPH + H(+) => 2-C-methyl-D-erythritol 4-phosphate + NADP(+) [RHEA:13717]
  Cofactors: Mg(2+), Mn(2+)
  Function: Catalyzes the NADPH-dependent rearrangement and reduction of 1-deoxy-D-xylulose-5-phosphate (DXP) to 2-C-methyl-D-erythritol 4-phosphate (MEP).
  Evidence for the pathway: by sequence model
Step 2 of 6: Bifunctional enzyme IspD/IspF, gene ispDF (RPA2590), UniProt Q6N6M5, EC 2.7.7.60, 4.6.1.12
  2-C-methyl-D-erythritol 4-phosphate + CTP + H(+) = 4-CDP-2-C-methyl-D-erythritol + diphosphate [RHEA:13429]
  4-CDP-2-C-methyl-D-erythritol 2-phosphate = 2-C-methyl-D-erythritol 2,4-cyclic diphosphate + CMP [RHEA:23864]
  Cofactors: a divalent metal cation
  Evidence for the pathway: by sequence model
Step 3 of 6: 4-diphosphocytidyl-2-C-methyl-D-erythritol kinase, gene ispE (RPA1039), UniProt Q6NAZ1, EC 2.7.1.148
  4-CDP-2-C-methyl-D-erythritol + ATP = 4-CDP-2-C-methyl-D-erythritol 2-phosphate + ADP + H(+) [RHEA:18437]
  Evidence for the pathway: by sequence model
Step 4 of 6: Bifunctional enzyme IspD/IspF, gene ispDF (RPA2590), UniProt Q6N6M5, EC 2.7.7.60, 4.6.1.12
  2-C-methyl-D-erythritol 4-phosphate + CTP + H(+) = 4-CDP-2-C-methyl-D-erythritol + diphosphate [RHEA:13429]
  4-CDP-2-C-methyl-D-erythritol 2-phosphate = 2-C-methyl-D-erythritol 2,4-cyclic diphosphate + CMP [RHEA:23864]
  Cofactors: a divalent metal cation
  Evidence for the pathway: by sequence model
Step 5 of 6: 4-hydroxy-3-methylbut-2-en-1-yl diphosphate synthase (flavodoxin), gene ispG (RPA0519), UniProt Q6NCF3, EC 1.17.7.3
  (2E)-4-hydroxy-3-methylbut-2-enyl diphosphate + oxidized [flavodoxin] + H2O + 2 H(+) = 2-C-methyl-D-erythritol 2,4-cyclic diphosphate + reduced [flavodoxin] [RHEA:43604]
  Cofactors: [4Fe-4S] cluster
  Function: Converts 2C-methyl-D-erythritol 2,4-cyclodiphosphate (ME-2,4cPP) into 1-hydroxy-2-methyl-2-(E)-butenyl 4-diphosphate.
  Evidence for the pathway: by sequence model
Step 6 of 6: 4-hydroxy-3-methylbut-2-enyl diphosphate reductase 1, gene ispH1 (RPA3734), UniProt Q6N3G0, EC 1.17.7.4
  isopentenyl diphosphate + 2 oxidized [2Fe-2S]-[ferredoxin] + H2O = (2E)-4-hydroxy-3-methylbut-2-enyl diphosphate + 2 reduced [2Fe-2S]-[ferredoxin] + 2 H(+) [RHEA:24488]
  dimethylallyl diphosphate + 2 oxidized [2Fe-2S]-[ferredoxin] + H2O = (2E)-4-hydroxy-3-methylbut-2-enyl diphosphate + 2 reduced [2Fe-2S]-[ferredoxin] + 2 H(+) [RHEA:24825]
  Cofactors: [4Fe-4S] cluster
  Evidence for the pathway: by sequence model
Step 6 of 6: 4-hydroxy-3-methylbut-2-enyl diphosphate reductase 2, gene ispH2 (RPA4271), UniProt Q6N1Y1, EC 1.17.7.4
  isopentenyl diphosphate + 2 oxidized [2Fe-2S]-[ferredoxin] + H2O = (2E)-4-hydroxy-3-methylbut-2-enyl diphosphate + 2 reduced [2Fe-2S]-[ferredoxin] + 2 H(+) [RHEA:24488]
  dimethylallyl diphosphate + 2 oxidized [2Fe-2S]-[ferredoxin] + H2O = (2E)-4-hydroxy-3-methylbut-2-enyl diphosphate + 2 reduced [2Fe-2S]-[ferredoxin] + 2 H(+) [RHEA:24825]
  Cofactors: [4Fe-4S] cluster
  Function: Catalyzes the conversion of 1-hydroxy-2-methyl-2-(E)-butenyl 4-diphosphate (HMBPP) into a mixture of isopentenyl diphosphate (IPP) and dimethylallyl diphosphate (DMAPP). Acts in the terminal step of the DOXP/MEP pathway for isoprenoid precursor biosynthesis.
  Evidence for the pathway: by sequence model
